SDHAF3 (ACN9 homolog (S. cerevisiae))
Signalling relations curated in SPIKE. Organism: Homo sapiens.

Upstream: MYC activates (+) SDHAF3 by transcription regulation. MYC putative target genes [Zeller 2006, PMID 17093053]